AbT1 biosynthetic gene cluster from Aureobasidium pullulans (MIBiG BGC0000307)

Organism: Aureobasidium pullulans (NCBI taxon 5580)
Biosynthetic class: NRPS, Type I
Locus: EU886741.1
Annotation: completeness unknown, quality questionable.

Compounds
AbT1: also called aureobasidin A; C60H92N8O11, 1100.6886 Da; class Macrocyclic; SMILES [H][C@@](C)(CC)[C@]1([H])NC(=O)[C@]2([H])CCCN2C(=O)[C@]([H])(CC2=CC=CC=C2)N(C)C(=O)[C@]([H])(CC2=CC=CC=C2)NC(=O)[C@]([H])(C(C)C)N(C)C(=O)[C@]([H])(OC(=O)[C@@]([H])(N(C)C(=O)[C@]([H])(CC(C)C)NC(=O)[C@]([H])(C(C)C)N(C)C1=O)C(C)(C)O)[C@@]([H])(C)CC; bioactivity: antifungal at 0.1 µg/mL; structure evidence: Mass spectrometry [doi:10.7164/antibiotics.44.919]; database ids npatlas:NPA018632

Genes, in cluster order
aba1 (ACJ04424.1; 11659 aa, + strand): aureobasidin A1 biosynthesis complex. predicted role: biosynthetic; domain order AMP-binding - PCP - Condensation_LCL - AMP-binding - nMT - PCP - Condensation_LCL - AMP-binding - PCP - Condensation_LCL - AMP-binding - nMT - PCP - Condensation_LCL - AMP-binding - PCP - Condensation_LCL - AMP-binding - PCP - Condensation_LCL - AMP-binding - nMT - PCP - Condensation_LCL - AMP-binding - PCP - Condensation_LCL - AMP-binding - nMT - PCP - Condensation_DCL

Assembly line
Modules named Unk have no recorded position, so they may be out of order or listed twice.
Module Unk01 on aba1 (NRPS type1): adenylation selecting 2R-hydroxy-3-methylpentanoic acid [Structure-based inference [PMID 19084058]]
Module Unk02 on aba1 (NRPS type1): adenylation selecting valine [Structure-based inference [PMID 19084058]]
Module Unk03 on aba1 (NRPS type1): adenylation selecting phenylalanine [Structure-based inference [PMID 19084058]]
Module Unk04 on aba1 (NRPS type1): adenylation selecting phenylalanine [Structure-based inference [PMID 19084058]]
Module Unk05 on aba1 (NRPS type1): adenylation selecting proline [Structure-based inference [PMID 19084058]]
Module Unk06 on aba1 (NRPS type1): adenylation selecting allo-isoleucine [Structure-based inference [PMID 19084058]]
Module Unk07 on aba1 (NRPS type1): adenylation selecting valine [Structure-based inference [PMID 19084058]]
Module Unk08 on aba1 (NRPS type1): adenylation selecting leucine [Structure-based inference [PMID 19084058]]
Module Unk09 on aba1 (NRPS type1): adenylation selecting valine [Structure-based inference [PMID 19084058]]

References: PMID 19084058, doi:10.7164/antibiotics.44.919, doi:10.7164/antibiotics.46.1414